coenzyme A(4-)
Type: small molecule
Organism: Homo sapiens
Identifier: CHEBI:57287

Curated causal relations that act on it:
ACAA2 (3-ketoacyl-CoA thiolase, mitochondrial) up-regulates the quantity of coenzyme A(4-) (small molecule) by chemical modification.
  Evidence (PMID 38656551; Homo sapiens): Acetyl-CoAacyltransferase2 (ACAA2) is a key enzyme in the fatty acid oxidation pathway that catalyzes the final step of mitochondrial β oxidation, which plays an important role in fatty acid metabolism.

ACOT4 (Peroxisomal succinyl-coenzyme A thioesterase) up-regulates the quantity of coenzyme A(4-) (small molecule) by chemical modification.
  Evidence (PMID 33148467): The acyl-CoA thioesterase (ACOT) family catalyses the hydrolysis of acyl-CoA thioesters to their corresponding non-esterified fatty acid and coenzyme A (CoA).

ACOT8 (Acyl-coenzyme A thioesterase 8) up-regulates the quantity of coenzyme A(4-) (small molecule) by chemical modification.
  Evidence (PMID 33148467): The acyl-CoA thioesterase (ACOT) family catalyses the hydrolysis of acyl-CoA thioesters to their corresponding non-esterified fatty acid and coenzyme A (CoA).

CPT1A (Carnitine O-palmitoyltransferase 1, liver isoform) up-regulates the quantity of coenzyme A(4-) (small molecule) by chemical modification.
  Evidence (PMID 14517221; Homo sapiens): Carnitine palmitoyltransferase 1A (CPT1A) is the key regulatory enzyme of hepatic long-chain fatty acid beta-oxidation. The first component of this system is CPT1, an integral mitochondrial outer membrane protein, which catalyzes the transfer of long-chain acyl group of the acyl-CoA ester to carnitine. CPT1 is tightly regulated by its physiological inhibitor malonyl-CoA, the first intermediate in fatty acid biosynthesis. Three CPT1 isoforms with various tissue distribution and encoded by distinct genes have been identified (1., 2.): a liver (CPT1A or L-CPT1) (8.), a muscle (CPT1B or M-CPT1) (9.), and a brain isoform (CPT1C).

CPT1B (Carnitine O-palmitoyltransferase 1, muscle isoform) up-regulates the quantity of coenzyme A(4-) (small molecule) by chemical modification.
  Evidence (PMID 14517221; Homo sapiens): Carnitine palmitoyltransferase 1A (CPT1A) is the key regulatory enzyme of hepatic long-chain fatty acid beta-oxidation. The first component of this system is CPT1, an integral mitochondrial outer membrane protein, which catalyzes the transfer of long-chain acyl group of the acyl-CoA ester to carnitine. CPT1 is tightly regulated by its physiological inhibitor malonyl-CoA, the first intermediate in fatty acid biosynthesis. Three CPT1 isoforms with various tissue distribution and encoded by distinct genes have been identified (1., 2.): a liver (CPT1A or L-CPT1) (8.), a muscle (CPT1B or M-CPT1) (9.), and a brain isoform (CPT1C).

CPT1C (Palmitoyl thioesterase CPT1C) up-regulates the quantity of coenzyme A(4-) (small molecule) by chemical modification.
  Evidence (PMID 14517221; Homo sapiens): Carnitine palmitoyltransferase 1A (CPT1A) is the key regulatory enzyme of hepatic long-chain fatty acid beta-oxidation. The first component of this system is CPT1, an integral mitochondrial outer membrane protein, which catalyzes the transfer of long-chain acyl group of the acyl-CoA ester to carnitine. CPT1 is tightly regulated by its physiological inhibitor malonyl-CoA, the first intermediate in fatty acid biosynthesis. Three CPT1 isoforms with various tissue distribution and encoded by distinct genes have been identified (1., 2.): a liver (CPT1A or L-CPT1) (8.), a muscle (CPT1B or M-CPT1) (9.), and a brain isoform (CPT1C).

FASN (Fatty acid synthase) up-regulates the quantity of coenzyme A(4-) (small molecule) by chemical modification.
  Evidence (PMID 15507492; Homo sapiens): Human fatty acid synthase (FAS) is a complex homodimeric (552-kDa) enzyme that regulates the de novo biosynthesis of long-chain fatty acids. This cytosolic enzyme catalyzes the formation of 16 carbon (C16) palmitate, from acetyl-coenzyme A (acetyl-CoA) and malonyl-coenzyme A (malonyl-CoA) in the presence of NADPH.

HMGCS2 (Hydroxymethylglutaryl-CoA synthase, mitochondrial) up-regulates the quantity of coenzyme A(4-) (small molecule) by chemical modification.
  Evidence (PMID 11479731; Homo sapiens): Mitochondrial 3-hydroxy-3-methylglutaryl-CoA synthase (mHMGS: EC 4.1.3.5) catalyses the first step of ketogenesis from acetyl-CoA and acetoacetyl-CoA and is considered to be the main control step in ketogenesis (Hegardt 1999).

LPCAT1 (Lysophosphatidylcholine acyltransferase 1) up-regulates the quantity of coenzyme A(4-) (small molecule) by chemical modification.
  Evidence (PMID 21498505; Homo sapiens): Plasma-derived fatty acids are esterified to acyl-CoA by acyl-CoA synthetases and transferred to lysophospholipids by acyl-CoA:lysophospholipid acyltransferases. We report the characterization of three lysophosphatidylcholine (lysoPC) acyltransferases (LPCATs), products of the AYTL1, -2, and -3 genes.

LPCAT2 (Lysophosphatidylcholine acyltransferase 2) up-regulates the quantity of coenzyme A(4-) (small molecule) by chemical modification.
  Evidence (PMID 21498505; Homo sapiens): Plasma-derived fatty acids are esterified to acyl-CoA by acyl-CoA synthetases and transferred to lysophospholipids by acyl-CoA:lysophospholipid acyltransferases. We report the characterization of three lysophosphatidylcholine (lysoPC) acyltransferases (LPCATs), products of the AYTL1, -2, and -3 genes.

LPCAT4 (Lysophospholipid acyltransferase LPCAT4) up-regulates the quantity of coenzyme A(4-) (small molecule) by chemical modification.
  Evidence (PMID 21498505; Homo sapiens): Plasma-derived fatty acids are esterified to acyl-CoA by acyl-CoA synthetases and transferred to lysophospholipids by acyl-CoA:lysophospholipid acyltransferases. We report the characterization of three lysophosphatidylcholine (lysoPC) acyltransferases (LPCATs), products of the AYTL1, -2, and -3 genes.

MBOAT7 (Membrane-bound acylglycerophosphatidylinositol O-acyltransferase MBOAT7) up-regulates the quantity of coenzyme A(4-) (small molecule) by chemical modification.
  Evidence (PMID 18772128; in vitro): The cycle of deacylation and reacylation of phospholipids plays a critical role in regulating availability of arachidonic acid for eicosanoid production. The major yeast lysophospholipid acyltransferase, Ale1p, is related to mammalian membrane-bound O-acyltransferase (MBOAT) proteins. MBOAT7 is a lysophosphatidylinositol acyltransferase with remarkable specificity for arachidonoyl-CoA. MBOAT5 and MBOAT7 are particularly susceptible to inhibition by thimerosal. Human neutrophils express mRNA for these four enzymes, and neutrophil microsomes incorporate arachidonoyl chains into phosphatidylinositol, phosphatidylcholine, PS, and phosphatidylethanolamine in a thimerosal-sensitive manner. These results strongly implicate MBOAT5 and MBOAT7 in arachidonate recycling, thus regulating free arachidonic acid levels and leukotriene synthesis in neutrophils.

NAT8L (N-acetylaspartate synthetase) up-regulates the quantity of coenzyme A(4-) (small molecule) by chemical modification.
  Evidence (PMID 19524112; Homo sapiens): The biosynthetic enzyme, aspartate-N-acetyltransferase (Asp-NAT; EC 2.3.1.17) is a CNS specific enzyme that catalyzes the transfer of acetate from acetyl-CoA to L-aspartate forming NAA.

(R)-carnitine (small molecule) up-regulates the quantity of coenzyme A(4-) (small molecule) as its precursor.
  Evidence (PMID 14517221; Homo sapiens): Carnitine palmitoyltransferase 1A (CPT1A) is the key regulatory enzyme of hepatic long-chain fatty acid beta-oxidation. The first component of this system is CPT1, an integral mitochondrial outer membrane protein, which catalyzes the transfer of long-chain acyl group of the acyl-CoA ester to carnitine. CPT1 is tightly regulated by its physiological inhibitor malonyl-CoA, the first intermediate in fatty acid biosynthesis. Three CPT1 isoforms with various tissue distribution and encoded by distinct genes have been identified (1., 2.): a liver (CPT1A or L-CPT1) (8.), a muscle (CPT1B or M-CPT1) (9.), and a brain isoform (CPT1C).

2-acyl-sn-glycero-3-phospho-D-myo-inositol (small molecule) up-regulates the quantity of coenzyme A(4-) (small molecule) as its precursor.
  Evidence (PMID 18772128; in vitro): The cycle of deacylation and reacylation of phospholipids plays a critical role in regulating availability of arachidonic acid for eicosanoid production. The major yeast lysophospholipid acyltransferase, Ale1p, is related to mammalian membrane-bound O-acyltransferase (MBOAT) proteins. MBOAT7 is a lysophosphatidylinositol acyltransferase with remarkable specificity for arachidonoyl-CoA. MBOAT5 and MBOAT7 are particularly susceptible to inhibition by thimerosal. Human neutrophils express mRNA for these four enzymes, and neutrophil microsomes incorporate arachidonoyl chains into phosphatidylinositol, phosphatidylcholine, PS, and phosphatidylethanolamine in a thimerosal-sensitive manner. These results strongly implicate MBOAT5 and MBOAT7 in arachidonate recycling, thus regulating free arachidonic acid levels and leukotriene synthesis in neutrophils.

ACAT1 (Acetyl-CoA acetyltransferase, mitochondrial) up-regulates the quantity of coenzyme A(4-) (small molecule) as its precursor.
  Evidence (PMID 31268215; Homo sapiens): The mitochondrial acetoacetyl‐CoA thiolase (commonly known as β‐ketothiolase [T2]; EC 2.3.1.9; encoded by the ACAT1 gene) is a ubiquitous and important enzyme for ketone body synthesis and degradation as well as in isoleucine catabolismIn the biosynthetic direction, thiolases catalyze the formation of a carbon‐carbon bond through a Claisen condensation mechanism (from two acetyl‐CoA molecules) and in the reverse, degradative direction a C‐C bond is broken through thiolysis (in the presence of CoA), resulting in chain shortening of the acyl chain by two carbon atoms (in case the substrate is an unbranched acyl chain) or by three atoms (in case the substrate is a 2‐methyl‐branched acyl chain), such as for example catalyzed by the T2

acetyl-CoA (small molecule) up-regulates the quantity of coenzyme A(4-) (small molecule) as its precursor.
  Evidence (PMID 15507492; Homo sapiens): Human fatty acid synthase (FAS) is a complex homodimeric (552-kDa) enzyme that regulates the de novo biosynthesis of long-chain fatty acids. This cytosolic enzyme catalyzes the formation of 16 carbon (C16) palmitate, from acetyl-coenzyme A (acetyl-CoA) and malonyl-coenzyme A (malonyl-CoA) in the presence of NADPH.

acetyl-CoA(4-) (small molecule) up-regulates the quantity of coenzyme A(4-) (small molecule) as its precursor.
  Evidence (PMID 19524112; Homo sapiens): The biosynthetic enzyme, aspartate-N-acetyltransferase (Asp-NAT; EC 2.3.1.17) is a CNS specific enzyme that catalyzes the transfer of acetate from acetyl-CoA to L-aspartate forming NAA.

acyl-CoA (small molecule) up-regulates the quantity of coenzyme A(4-) (small molecule) as its precursor.
  Evidence (PMID 18772128; in vitro): The cycle of deacylation and reacylation of phospholipids plays a critical role in regulating availability of arachidonic acid for eicosanoid production. The major yeast lysophospholipid acyltransferase, Ale1p, is related to mammalian membrane-bound O-acyltransferase (MBOAT) proteins. MBOAT7 is a lysophosphatidylinositol acyltransferase with remarkable specificity for arachidonoyl-CoA. MBOAT5 and MBOAT7 are particularly susceptible to inhibition by thimerosal. Human neutrophils express mRNA for these four enzymes, and neutrophil microsomes incorporate arachidonoyl chains into phosphatidylinositol, phosphatidylcholine, PS, and phosphatidylethanolamine in a thimerosal-sensitive manner. These results strongly implicate MBOAT5 and MBOAT7 in arachidonate recycling, thus regulating free arachidonic acid levels and leukotriene synthesis in neutrophils.

acyl-CoA(4-) (chemical) up-regulates the quantity of coenzyme A(4-) (small molecule) as its precursor.
  Evidence (PMID 38656551; Homo sapiens): Acetyl-CoAacyltransferase2 (ACAA2) is a key enzyme in the fatty acid oxidation pathway that catalyzes the final step of mitochondrial β oxidation, which plays an important role in fatty acid metabolism.

glutaryl-CoA(5-) (small molecule) up-regulates the quantity of coenzyme A(4-) (small molecule) as its precursor.
  Evidence (PMID 33148467): The acyl-CoA thioesterase (ACOT) family catalyses the hydrolysis of acyl-CoA thioesters to their corresponding non-esterified fatty acid and coenzyme A (CoA).

palmitoyl-CoA(4-) (small molecule) up-regulates the quantity of coenzyme A(4-) (small molecule) as its precursor.
  Evidence (PMID 14517221; Homo sapiens): Carnitine palmitoyltransferase 1A (CPT1A) is the key regulatory enzyme of hepatic long-chain fatty acid beta-oxidation. The first component of this system is CPT1, an integral mitochondrial outer membrane protein, which catalyzes the transfer of long-chain acyl group of the acyl-CoA ester to carnitine. CPT1 is tightly regulated by its physiological inhibitor malonyl-CoA, the first intermediate in fatty acid biosynthesis. Three CPT1 isoforms with various tissue distribution and encoded by distinct genes have been identified (1., 2.): a liver (CPT1A or L-CPT1) (8.), a muscle (CPT1B or M-CPT1) (9.), and a brain isoform (CPT1C).

succinyl-CoA(5-) (small molecule) up-regulates the quantity of coenzyme A(4-) (small molecule) as its precursor.
  Evidence (PMID 33148467): The acyl-CoA thioesterase (ACOT) family catalyses the hydrolysis of acyl-CoA thioesters to their corresponding non-esterified fatty acid and coenzyme A (CoA).

AACS (Acetoacetyl-CoA synthetase) down-regulates the quantity of coenzyme A(4-) (small molecule) by chemical modification.
  Evidence (PMID 37356666; Homo sapiens): Acetoacetyl-CoA synthetase (AACS) is the key enzyme in the anabolic utilization of ketone bodies (KBs) for denovo lipid synthesis, a process that bypasses citrate and ATP citrate lyase. Acetoacetyl-CoA (AcAc-CoA) synthetase (AACS) (AcAc-CoA ligase, Enzyme Commission no.: 6.2.1.16) is a cytosolic lipogenic enzyme found in many tissues involved in lipid synthesis (1, 2, 3, 4, 5, 6, 7, 8, 9, 10, 11). It catalyzes the coupling of acetoacetate (AcAc), one of the ketone bodies (KBs), to CoA in the reaction shown below to produce cytosolic AcAc-CoA.

ACAT1 (Acetyl-CoA acetyltransferase, mitochondrial) down-regulates the quantity of coenzyme A(4-) (small molecule) by chemical modification.
  Evidence (PMID 31268215; Homo sapiens): The mitochondrial acetoacetyl‐CoA thiolase (commonly known as β‐ketothiolase [T2]; EC 2.3.1.9; encoded by the ACAT1 gene) is a ubiquitous and important enzyme for ketone body synthesis and degradation as well as in isoleucine catabolismIn the biosynthetic direction, thiolases catalyze the formation of a carbon‐carbon bond through a Claisen condensation mechanism (from two acetyl‐CoA molecules) and in the reverse, degradative direction a C‐C bond is broken through thiolysis (in the presence of CoA), resulting in chain shortening of the acyl chain by two carbon atoms (in case the substrate is an unbranched acyl chain) or by three atoms (in case the substrate is a 2‐methyl‐branched acyl chain), such as for example catalyzed by the T2

ACLY (ATP-citrate synthase) destabilizes coenzyme A(4-) (small molecule) by chemical modification.
  Evidence (PMID 19286649; Homo sapiens): ATP citrate lyase (ACL) is a cytosolic enzyme that catalyzes the synthesis of acetyl-CoA and oxaloacetate using citrate, CoA, and ATP as substrates and Mg(2+) as a necessary cofactor.

ACSS1 (Acetyl-coenzyme A synthetase 2-like, mitochondrial) down-regulates the quantity of coenzyme A(4-) (small molecule) by chemical modification.
  Evidence (PMID 10843999): The gene encodes acetyl-CoA synthetase (ACS), the cytosolic enzyme that activates acetate so that it can be used for lipid synthesis or for energy generation.  The recombinant enzyme produced acetyl-CoA from acetate in a reaction that required ATP.

ACSS2 (Acetyl-coenzyme A synthetase, cytoplasmic) down-regulates the quantity of coenzyme A(4-) (small molecule) by chemical modification.
  Evidence (PMID 10843999): The gene encodes acetyl-CoA synthetase (ACS), the cytosolic enzyme that activates acetate so that it can be used for lipid synthesis or for energy generation.  The recombinant enzyme produced acetyl-CoA from acetate in a reaction that required ATP.

ACSS3 (Acyl-CoA synthetase short-chain family member 3, mitochondrial) down-regulates the quantity of coenzyme A(4-) (small molecule) by chemical modification.
  Evidence (PMID 10843999): The gene encodes acetyl-CoA synthetase (ACS), the cytosolic enzyme that activates acetate so that it can be used for lipid synthesis or for energy generation.  The recombinant enzyme produced acetyl-CoA from acetate in a reaction that required ATP.

Trifunctional enzyme (complex: HADHA, HADHB) down-regulates the quantity of coenzyme A(4-) (small molecule) by chemical modification.
  Evidence (PMID 29551309; Homo sapiens): The second step in the β-oxidation of fatty acids is the hydration of the trans-double bond to generate a 3-l-hydroxyacyl-coA ester, catalyzed by enoyl-coA hydratase. In the third step, 3-l-hydroxyacyl-coA dehydrogenase catalyzes the oxidation of the 3-l-hydroxyacyl-coA ester to a 3-ketoacyl-coA intermediate while NADH is generated from NAD+. The fourth and final step is the thiolytic cleavage of the chain by a ketothiolase, generating acetyl-coA and a fatty-acyl-coA two carbon atoms shorter. This shortened acyl-coA ester may start again the oxidation cycle. (Fig. 3) In humans, a single enzyme catalyzes the three last steps in the β-oxidation of long-chain fatty acids, the mitochondrial trifunctional protein (MTP) complex